Causal activity model. Organism: Mus musculus.

1. activity of Wdr72 [mutant phenotype: PMID 35181734]
   occurs in: ameloblast [PMID 35181734]
   is causally upstream of or within vesicle-mediated transport [mutant phenotype: PMID 35181734]
2. activity of Wdr72 [mutant phenotype: PMID 35181734]
   occurs in: ameloblast [PMID 35181734]
   is causally upstream of or within endocytosis [mutant phenotype: PMID 35181734]
3. activity of Wdr72 [mutant phenotype: PMID 35181734]
   is causally upstream of or within amelogenesis [mutant phenotype: PMID 35181734]
4. activity of Wdr72 [mutant phenotype: PMID 35181734]
   is causally upstream of or within microtubule polymerization [mutant phenotype: PMID 35181734]

Gene products: Wdr72

Model: Wdr72 mouse PMID:35181734